C1y-C1y:*-*:C1y+C1z+O1a-C1y+C1z+O1a; C1z-C1z:O2x+*-*+O2x:C1b+C1y+O1a-C1b+C1y+O1a; O1a-O2x:*-C1z:C1b-C1x; O2x-O1a:C1z-*:C1y-C1y
KEGG reaction class RC03283 (atom-type changes at the reaction centre, the different atoms and the matched atoms)

[Substrate-product pairs]
* D-Fructose / D-Psicose

[Reactions]
* D-Psicose <=> D-Fructose (R10817)

[Orthologs]
* D-psicose/D-tagatose/L-ribulose 3-epimerase [EC:5.1.3.30 5.1.3.31] (K18910)
